Organism: Homo sapiens
Source: UniProt location, location

Members (457):
- 113, AATF, ABT1, ACTR6, ADARB1, AEN, AKAP8, ALKBH2, ALKBH4, ANG, AOPEP, APEX1, APTX, ARFGEF1, ARL4A, ARL4D, ARL6IP4, ATXN7, BAZ2A, BCAS2, BEND3, BMS1, BOP1, BRIX1, BYSL, C1D, C1QBP, C6orf89, CA9, CAPN3, CBFA2T3, CCDC86, CCNO, CDC14B, CDCA8, CDKN2A, CEBPA, CENPW, CEP85, CERKL, CETN3, CHD7, CHTOP, CPS1, DAXX, DCAF13, DCAF17, DDX10, DDX11, DDX11L8
- DDX17, DDX18, DDX21, DDX27, DDX31, DDX47, DDX49, DDX5, DDX50, DDX51, DDX52, DDX54, DDX56, DEDD, DEDD2, DGCR8, DHX15, DHX33, DHX37, DHX9, DIMT1, DIS3, DKC1, DNAJB1, DNAJC21, DNTTIP2, DROSHA, DYRK1B, EBNA1BP2, EEF1A1, EIF6, EME1, EMG1, ENDOV, ERI1, ERVK-16, ERVK-19, ERVK-21, ERVK-25, ERVK-6, ERVK-8, ERVK-9, ESF1, EXOSC1, EXOSC10, EXOSC2, EXOSC3, EXOSC4, EXOSC5, EXOSC6
- EXOSC7, EXOSC8, EXOSC9, FAM9A, FBL, FBLL1, FCF1, FEN1, FMN2, FMR1, FRG1, FSAF1, FST, FTSJ3, G2E3, GAR1, GCFC2, GEMIN4, GET3, GNL2, GNL3, GNL3L, GPATCH2, GRWD1, GTPBP10, GTPBP4, GZF1, HABP4, HAND1, HEATR1, HERV-K104, HERVK, HJURP, HLTF, HNRNPM, HSPA8, HSPA9, ILF2, ILF3, IMP3, IMP4, INO80B, IPO5, ISG20, ISG20L2, JMJD6, KAT5, KAT6A, KDM2B, KDM5A
- KIF20B, KLK6, KNOP1, KRR1, KRT18, L1RE1, LAS1L, LIAT1, LIN28A, LIN28B, LLPH, LRRC34, LYAR, MAFIP, MAK16, MARCHF6-DT, MARS1, MCRS1, MDFIC, MDM2, MDN1, MEAF6, METTL18, MIDN, MKI67, MPHOSPH10, MPHOSPH6, MRO, MRTO4, MTDH, MTREX, MUS81, MYBBP1A, MYC, MYG1, N4BP1, NAT10, NCL, NEK11, NEK2, NEPRO, NF1, NGDN, NHP2, NIFK, NIP7, NKRF, NKX1-2, NLE1, NLRP5
- NOC2L, NOC3L, NOC4L, NOL10, NOL11, NOL12, NOL3, NOL4, NOL6, NOL7, NOL8, NOL9, NOLC1, NOM1, NONO, NOP10, NOP14, NOP16, NOP2, NOP53, NOP56, NOP58, NOX4, NPM1, NPM3, NRDE2, NSA2, NSUN2, NSUN5, NUDT16, NUSAP1, NVL, OARD1, OASL, OLA1, PA2G4, PAK1IP1, PANK1, PANO1, PARN, PARP1, PARP10, PDCD11, PELP1, PES1, PHF2, PHF6, PHF8, PHLDA1, PIMREG
- PIN4, PINX1, PLK3, PLK4, PLK5, PML, PNMA1, PNMA2, PNMA3, PNO1, POLGARF, POLR1A, POLR1B, POLR1C, POLR1D, POLR1E, POLR1F, POLR1G, POLR1H, POLR2E, POLR2F, POLR2H, POLR2I, POLR2K, POLR2L, POP1, POP4, POP5, POP7, PPAN, PPID, PPP1CA, PPP1CB, PPP1CC, PPP1R26, PRKDC, PRKRIP1, PSPC1, PUM3, PWP1, PWP2, PYM1, RAB34, RASL10A, RASL11A, RBBP6, RBIS, RBM10, RBM14, RBM19
- RBM28, RBM34, RBM4, RBM4B, RCC2, RCL1, RDM1, REXO4, RGS2, RIOX1, RIOX2, RPF1, RPF2, RPL11, RPL3, RPL5, RPP14, RPP21, RPP25, RPP30, RPP38, RPP40, RPS10, RPS11, RPS12, RPS13, RPS14, RPS15A, RPS16, RPS17, RPS19, RPS19BP1, RPS2, RPS23, RPS24, RPS27, RPS27A, RPS28, RPS3, RPS3A, RPS4X, RPS5, RPS6, RPS7, RPS8, RPS9, RRN3, RRP1, RRP12, RRP1B
- RRP36, RRP7A, RRP8, RRP9, RRS1, RSL1D1, RSL24D1, S100A16, SAP30L, SBDS, SDAD1, SDCBP2, SENP3, SENP5, SETX, SIN3A, SIRT7, SLX9, SMG6, SNU13, SPATA24, SPATS2L, SPIN1, SPTY2D1, SRP19, SRP68, SSRP1, STAU2, STK35, SURF6, TAF1A, TAF1B, TAF1C, TBL3, TCIM, TCOF1, TDP2, TENT4B, TERT, TEX10, TGS1, TMUB1, TNP2, TOE1, TOP1, TOP2A, TOP2B, TRAIP, TRMT10A, TRMT1L
- TSEN15, TSEN2, TSEN34, TSEN54, TSPYL1, TSR1, TTF1, TUT1, UBTF, URB1, URB2, USP17L24, USP36, UTP11, UTP14A, UTP14C, UTP15, UTP18, UTP20, UTP23, UTP25, UTP3, UTP4, UTP6, WDR12, WDR18, WDR3, WDR36, WDR43, WDR46, WDR55, WDR74, WDR75, WRN, WT1, XPO1, XRCC5, XRN2, YPEL2, YPEL3, YPEL4, YY1AP1, ZBED6, ZBTB11, ZCCHC17, ZCCHC4, ZCCHC7, ZCCHC9, ZMAT3, ZNF106
- ZNF274, ZNF330, ZNF346, ZNF385A, ZNF501, ZNF593, ZPR1

Category: Nucleolus